MNXR151361: RXN0-5391.c

Reaction: (2E,5Z)-tetradecadienoyl-CoA (MNXM741789) = (3E,5Z)-tetradecadienoyl-CoA (MNXM741820)
Mass and charge balanced.
EC numbers: 5.3.3.8 (Delta(3)-Delta(2)-enoyl-CoA isomerase)

The same reaction in each source database:
- MetaCyc RXN0-5391: (2E,5Z)-tetradec-2,5-enoyl-CoA <=> (3E,5Z)-tetradeca-3,5-dienoyl-CoA
- Rhea 47464: (3E,5Z)-tetradecadienoyl-CoA = (2E,5Z)-tetradecadienoyl-CoA
- SABIO-RK 9711: (2E,5Z)-Tetradecadienoyl-CoA = (3E,5Z)-Tetradecadienoyl-CoA
- ModelSEED rxn26330 (RXN0-5391.c): 2-trans,5-cis-tetradecadienoyl-CoA = 3,5-tetradecadienoyl-CoA
